Organism: Homo sapiens
Source: CORUM
Purification: fluorescent resonance energy transfer
Reference: PMID 23143872

Subunits (4):
- REV3L (REV3 like, DNA directed polymerase zeta catalytic subunit): DNA polymerase zeta catalytic subunit
- POLK (DNA polymerase kappa): DNA polymerase kappa
- MAD2L2 (mitotic arrest deficient 2 like 2): Mitotic spindle assembly checkpoint protein MAD2B
- REV1 (REV1 DNA directed polymerase): DNA repair protein REV1

Complex: Rev1-Rev3-Rev7-Polkappa complex
Synonyms: REV1-REV3L-MAD2L2-POLK complex
Functions: regulation of error-prone translesion synthesis
